EC 3.4.22.38: cathepsin K (BRENDA) (part 8 of 16)
Reaction: Broad proteolytic activity. With small-molecule substrates and inhibitors, the major determinant of specificity is P2, which is preferably Leu, Met > Phe, and not Arg
IC50 in Homo sapiens: 0.000026 mM for 1-Isopropyl-2-methylpropyl (1S)-1-[[(1-ethyl-1H-pyrazol-5-yl)amino](oxo)acetyl]pentylcarbamate (IC50: 26 nM) [Tavares 2004]; 0.000027 mM for 1-Isopropyl-2-methylpropyl (1S)-1-[[[1-(cyclopropylmethyl)-1H-pyrazol-5-yl]amino](oxo)acetyl]pentylcarbamate (IC50: 27 nM) [Tavares 2004]; 0.000027 mM for 1-Isopropyl-2-methylpropyl (1S)-2,3-dioxo--1-phenyl-3-[(thien-2-ylmethyl)-amino]propylcarbamate (IC50: 27 nM) [Tavares 2004]; 0.000032 mM for 1-Isopropyl-2-methylpropyl (1S)-1-[[(1-methyl-1H-pyrazol-5-yl)amino](oxo)acetyl]pentylcarbamate (IC50: 32 nM) [Tavares 2004]; 0.000032 mM for 1-Isopropyl-2-methylpropyl (1S)-1-[oxo(pyridin-2-ylamino)acetyl]pentylcarbamate (IC50: 32 nM) [Tavares 2004]; 0.000039 mM for 1-Isopropyl-2-methylpropyl (1S)-1-[[(1-isobutyl-1H-pyrazol-5-yl)amino](oxo)acetyl]pentylcarbamate (IC50: 39 nM) [Tavares 2004]; 0.00004 mM for 1-Isopropyl-2-methylpropyl (1S)-1-[oxo(1,3-thiazol-2-ylamino)acetyl]pentylcarbamate (IC50: 40 nM) [Tavares 2004]; 0.000047 mM for 1-Isopropyl-2-methylpropyl (1S)-1-isoprpyl-2,3-dioxo-3-[(thien-2-ylmethyl)-amino]propylcarbamate (IC50: 47 nM) [Tavares 2004]; 0.000052 mM for 1-Isopropyl-2-methylpropyl (1S)-1-[oxo(pyrazin-2-ylamino)acetyl]pentylcarbamate (IC50: 52 nM) [Tavares 2004]; 0.000062 mM for 1-Isopropyl-2-methylpropyl (1S)-1-[[[1-(3,3-dimethyl)-1H-pyrazol-5-yl]amino](oxo)acetyl]pentylcarbamate (IC50: 62 nM) [Tavares 2004]; 0.000062 mM for 1-Isopropyl-2-methylpropyl (1S)-1-[oxo[(1-pyridin-2-yl-1H-pyrazol-5-yl)amino]acetyl]pentylcarbamate (IC50: 62 nM) [Tavares 2004]; 0.000083 mM for 1-Isopropyl-2-methylpropyl (1S)-1-[oxo(1,3,4-thiadiazol-2-ylamino)acetyl]pentylcarbamate (IC50: 83 nM) [Tavares 2004]; 0.000087 mM for 1-Isopropyl-2-methylpropyl (1S,2S)-2-methyl-1-[oxo[(thien-2-ylmethyl)-amino]acetyl]butylcarbamate (IC50: 87 nM) [Tavares 2004]; 0.000095 mM for 1-Isopropyl-2-methylpropyl (1S)-1-[oxo(pyridin-3-ylamino)acetyl]pentylcarbamate (IC50: 95 nM) [Tavares 2004]; 0.00025 mM for 1-Isopropyl-2-methylpropyl (1S)-1-[oxo(quinolin-2-ylamino)acetyl]pentylcarbamate (IC50: 250 nM) [Tavares 2004]; 0.00036 mM for 1-Isopropyl-2-methylpropyl (1S)-1-methyl-2,3-dioxo-3-[(thien-2-ylmethyl)-amino]propylcarbamate (IC50: 360 nM) [Tavares 2004]; 0.012 mM for 1-Isopropyl-2-methylpropyl 2,3-dioxo-3-[(thien-2-ylmethyl)-amino]propylcarbamate (IC50: 0.012 mM) [Tavares 2004]; 0.000001 mM for N-[(1R)-2-(benzyloxy)-1-cyanoethyl]-N2-[2-(4-chlorophenoxy)-2-methylpropanoyl]-L-leucinamide (IC50 is below 1 nM) [Altmann 2006]
IC50 in Homo sapiens: 0.000001 mM for N-(4-chlorophenyl)-2-methylalanyl-N-[(1R)-2-(benzyloxy)-1-cyanoethyl]-L-leucinamide (IC50 is below 1 nM) [Altmann 2006]; 0.000001 mM for N-[(1S)-1-([(1R)-2-(benzyloxy)-1-cyanoethyl]carbamoyl)-3-methylbutyl]-1-methyl-1H-indole-2-carboxamide (IC50 is below 1 nM) [Altmann 2006]; 0.000009 mM for N2-[(benzyloxy)carbonyl]-N-[(1R)-2-(benzyloxy)-1-cyanoethyl]-L-leucinamide (IC50: 9 nM) [Altmann 2006]; 0.000009 mM for N-[(1R)-2-(benzyloxy)-1-cyanoethyl]-N2-[(4-pyridin-4-ylpiperazin-1-yl)acetyl]-L-leucinamide (IC50: 9 nM) [Altmann 2006]; 0.000024 mM for N-[(1R)-2-(benzyloxy)-1-cyanoethyl]-N2-[(5-methyl-1H-imidazol-4-yl)acetyl]-L-leucinamide (IC50: 24 nM) [Altmann 2006]; 0.000043 mM for N2-[(benzyloxy)carbonyl]-N-((1S)-1-cyano-2-[4-(trifluoromethyl)phenyl]ethyl)-L-leucinamide (IC50: 43 nM) [Altmann 2006]; 0.000048 mM for N2-[(benzyloxy)carbonyl]-N-[(1S)-1-cyano-2-(4-methylphenyl)ethyl]-L-leucinamide (IC50: 48 nM) [Altmann 2006]; 0.000063 mM for N2-[(benzyloxy)carbonyl]-N-[(1S)-1-cyano-2-(4-methoxyphenyl)ethyl]-L-leucinamide (IC50: 63 nM) [Altmann 2006]; 0.000084 mM for N-[(1R)-2-(benzyloxy)-1-cyanoethyl]-N2-[(4-phenylpiperidin-1-yl)acetyl]-L-leucinamide (IC50: 84 nM) [Altmann 2006]; 0.00012 mM for N2-[(benzyloxy)carbonyl]-N-[(1S)-1-cyano-2-(3-methylphenyl)ethyl]-L-leucinamide (IC50: 120 nM) [Altmann 2006]; 0.00019 mM for N-[(1R)-2-(benzyloxy)-1-cyanoethyl]-N2-[(2-methyl-1H-imidazol-1-yl)acetyl]-L-leucinamide (IC50: 190 nM) [Altmann 2006]; 0.00024 mM for N2-[(benzyloxy)carbonyl]-N-[(1R)-2-tert-butoxy-1-cyanoethyl]-L-leucinamide (IC50: 240 nM) [Altmann 2006]; 0.000398 mM for N2-[(benzyloxy)carbonyl]-N-[(1S)-2-(4-tert-butoxyphenyl)-1-cyanoethyl]-L-leucinamide (IC50: 398 nM) [Altmann 2006]; 0.00043 mM for N-[(1S)-1-([(1R)-2-(benzyloxy)-1-cyanoethyl]carbamoyl)-3-methylbutyl]-1H-indole-2-carboxamide (IC50: 430 nM) [Altmann 2006]; 0.0000027 mM for 1-(biphenyl-3-ylamino)-N-[(1S)-1-[[(4-methoxyphenyl)amino]methyl]propyl]cyclohexanecarboxamide [Shinozuka 2006]; 0.0000038 mM for N2-biphenyl-3-yl-N-[(1S)-1-[[(4-methoxyphenyl)amino]methyl]propyl]-L-leucinamide [Shinozuka 2006]; 0.0000039 mM for 1-(biphenyl-3-ylamino)-N-[(1S)-1-[[(4-methoxyphenyl)amino]methyl]butyl]cyclohexanecarboxamide [Shinozuka 2006]; 0.0000045 mM for 3-[4-([(2S)-2-[(N-biphenyl-3-yl-L-leucyl)amino]butyl]amino)phenoxy]propanoic acid [Shinozuka 2006]; 0.0000048 mM for 3-(4-[[(2S)-2-([[1-(biphenyl-3-ylamino)cyclohexyl]carbonyl]amino)butyl]amino]phenoxy)propanoic acid [Shinozuka 2006]
IC50 in Homo sapiens: 0.0000048 mM for tert-butyl 3-(4-[[(2S)-2-([[1-(biphenyl-3-ylamino)cyclohexyl]carbonyl]amino)butyl]amino]phenoxy)propanoate [Shinozuka 2006]; 0.0000056 mM for 1-(biphenyl-3-ylamino)-N-[(1S)-1-[[(4-methoxyphenyl)amino]methyl]pentyl]cyclohexanecarboxamide [Shinozuka 2006]; 0.0000064 mM for tert-butyl 3-[4-([(2S)-2-[(N-biphenyl-3-yl-L-leucyl)amino]butyl]amino)phenoxy]propanoate [Shinozuka 2006]; 0.00001 mM for N2-biphenyl-3-yl-N-[(1S)-2-[(4-methoxyphenyl)amino]-1-methylethyl]-L-leucinamide [Shinozuka 2006]; 0.000011 mM for N2-biphenyl-3-yl-N-[(1S)-1-[([4-[2-(1H-tetrazol-5-yl)ethoxy]phenyl]amino)methyl]propyl]-L-leucinamide [Shinozuka 2006]; 0.000019 mM for 1-(biphenyl-3-ylamino)-N-[(1S)-2-[(4-methoxyphenyl)amino]-1-methylethyl]cyclohexanecarboxamide [Shinozuka 2006]; 0.00004 mM for N2-biphenyl-3-yl-N-[2-[(4-methoxyphenyl)amino]ethyl]-L-leucinamide [Shinozuka 2006]; 0.00006 mM for N2-(3-cyclohexylphenyl)-N-[2-[(4-methoxyphenyl)amino]ethyl]-L-leucinamide [Shinozuka 2006]; 0.000069 mM for (2S)-N-[2-[(4-methoxyphenyl)amino]ethyl]-4-methyl-2-(3-phenoxyphenoxy)pentanamide [Shinozuka 2006]; 0.000082 mM for 1-(biphenyl-3-ylamino)-N-[(1R)-2-[(4-methoxyphenyl)amino]-1-methylethyl]cyclohexanecarboxamide [Shinozuka 2006]; 0.000083 mM for 1-(biphenyl-3-ylamino)-N-[2-[(4-methoxyphenyl)amino]ethyl]cyclohexanecarboxamide [Shinozuka 2006]; 0.00009 mM for (2S)-2-(biphenyl-3-yloxy)-N-[2-[(4-methoxyphenyl)amino]ethyl]-4-methylpentanamide [Shinozuka 2006]; 0.00009 mM for N2-[(benzyloxy)carbonyl]-N-[2-[(4-methoxyphenyl)amino]ethyl]-L-leucinamide [Shinozuka 2006]; 0.000099 mM for 1-(4-cyclohexylphenoxy)-N-[2-[(4-methoxyphenyl)amino]ethyl]cyclohexanecarboxamide [Shinozuka 2006]; 0.0001 mM for (2S)-2-(biphenyl-4-yloxy)-N-[2-[(4-methoxyphenyl)amino]ethyl]-4-methylpentanamide [Shinozuka 2006]; 0.0001 mM for 1-(biphenyl-4-ylamino)-N-[2-[(4-methoxyphenyl)amino]ethyl]cyclohexanecarboxamide [Shinozuka 2006]; 0.00013 mM for 1-(4-ethylphenoxy)-N-[2-[(4-methoxyphenyl)amino]ethyl]cyclohexanecarboxamide [Shinozuka 2006]; 0.00019 mM for 1-(biphenyl-4-yloxy)-N-[2-[(4-methoxyphenyl)amino]ethyl]cyclohexanecarboxamide [Shinozuka 2006]; 0.0002 mM for N-[2-[(4-methoxyphenyl)amino]ethyl]-1-[4-(1-methylethyl)phenoxy]cyclohexanecarboxamide [Shinozuka 2006]; 0.00032 mM for 1-(biphenyl-3-yloxy)-N-[2-[(4-methoxyphenyl)amino]ethyl]cyclohexanecarboxamide [Shinozuka 2006]; 0.0006 mM for (2S)-N-[2-[(4-methoxyphenyl)amino]ethyl]-4-methyl-2-(4-phenoxyphenoxy)pentanamide [Shinozuka 2006]; 0.0012 mM for (2S)-2-(biphenyl-2-yloxy)-N-[2-[(4-methoxyphenyl)amino]ethyl]-4-methylpentanamide [Shinozuka 2006]
IC50 in Homo sapiens: 0.003 mM for (2S)-N-[2-[(4-methoxyphenyl)amino]ethyl]-4-methyl-2-phenoxypentanamide [Shinozuka 2006]; 0.003 mM for N-[2-[(4-methoxyphenyl)amino]ethyl]-1-phenoxycyclohexanecarboxamide [Shinozuka 2006]; 0.011 mM for N-[2-[(4-methoxyphenyl)amino]ethyl]-1-(phenylamino)cyclohexanecarboxamide [Shinozuka 2006]; 0.02 mM for 1-(biphenyl-2-ylamino)-N-[2-[(4-methoxyphenyl)amino]ethyl]cyclohexanecarboxamide (value above 20 mM) [Shinozuka 2006]; 0.000132 mM for 4-(dimethylamino)-N-[1-([(1S)-1-[(5-furan-2-yl-1,3,4-oxadiazol-2-yl)carbonyl]butyl]carbamoyl)cyclohexyl]benzamide (IC50: in vitro bone resorption assay) [Palmer 2006]; 0.000012 mM for N-(cyanomethyl)-4-methyl-2-[4'-(2-piperazin-1-yl-1,3-thiazol-4-yl)biphenyl-3-yl]pentanamide (IC50: in vitro bone resorption assay) [Setti 2006]; 0.000028 mM for (2R)-2-[3'-[2-(4-tert-butylpiperazin-1-yl)-1,3-thiazol-4-yl]biphenyl-3-yl]-N-(cyanomethyl)-4-methylpentanamide (IC50: in vitro bone resorption assay) [Setti 2006]; 0.000043 mM for (2R)-N-(cyanomethyl)-4-methyl-2-[3'-[2-(piperazin-1-ylmethyl)-1,3-thiazol-4-yl]biphenyl-3-yl]pentanamide (IC50: in vitro bone resorption assay) [Setti 2006]; 0.000059 mM for N-(cyanomethyl)-4-methyl-2-[3'-[2-(4-methylpiperazin-1-yl)-1,3-thiazol-4-yl]biphenyl-3-yl]pentanamide (IC50: in vitro bone resorption assay) [Setti 2006]; 0.000095 mM for (2R)-N-(cyanomethyl)-4-methyl-2-[4'-(4-methylpiperazin-1-yl)biphenyl-3-yl]pentanamide (IC50: in vitro bone resorption assay) [Setti 2006]; 0.000172 mM for (2R)-N-(cyanomethyl)-2-[3'-(2-[[3-(dimethylamino)pyrrolidin-1-yl]methyl]-1,3-thiazol-4-yl)biphenyl-3-yl]-4-methylpentanamide (IC50: in vitro bone resorption assay) [Setti 2006]; 0.000349 mM for N-(cyanomethyl)-4-methyl-2-[3'-(2-piperazin-1-yl-1,3-thiazol-4-yl)biphenyl-3-yl]pentanamide (IC50: in vitro bone resorption assay) [Setti 2006]; 0.00000011 mM for 1-benzylcyclopentyl [(1S)-1-[(E)-[(2,3-dihydro-1H-indol-1-ylcarbonyl)hydrazono]methyl]pentyl]carbamate [Adkison 2006]; 0.00000033 mM for (1R)-1-benzyl-2-methylpropyl [(1S)-1-[(E)-[(morpholin-4-ylcarbonyl)hydrazono]methyl]pentyl]carbamate [Adkison 2006]; 0.00000035 mM for 1-benzylcyclopentyl [(1S)-1-formylpentyl]carbamate [Adkison 2006]; 0.0000005 mM for (1R)-1-benzyl-2-methylpropyl [(1S)-1-formylpentyl]carbamate [Adkison 2006]; 0.00000094 mM for (1S)-1-methyl-2-phenylethyl [(1S)-1-[(E)-[(morpholin-4-ylcarbonyl)hydrazono]methyl]pentyl]carbamate [Adkison 2006]; 0.0000018 mM for (1S)-1-methyl-2-phenylethyl [(1S)-1-formylpentyl]carbamate [Adkison 2006]
IC50 in Homo sapiens: 0.000024 mM for tert-butyl [(1S)-1-[(E)-[(trifluoroacetyl)hydrazono]methyl]pentyl]carbamate [Adkison 2006]; 0.000035 mM for tert-butyl [(1S)-1-[(E)-[(morpholin-4-ylcarbonyl)hydrazono]methyl]pentyl]carbamate (IC50: 0.00005 mM (after addition of the semicarbazide in 15fold excess at pH 5.5) 0.0021 mM (after addition of the semicarbazide in 15fold excess at pH 7.0)) [Adkison 2006]; 0.000036 mM for tert-butyl [(1S)-1-[(E)-[(pyrrolidin-1-ylcarbonyl)hydrazono]methyl]pentyl]carbamate [Adkison 2006]; 0.00004 mM for tert-butyl [(1S)-1-[(E)-[(diethylcarbamoyl)hydrazono]methyl]pentyl]carbamate (IC50: 0.000047 mM (after addition of the semicarbazide in 15fold excess at pH 5.5) 0.0018 mM (after addition of the semicarbazide in 15fold excess at pH 7.0)) [Adkison 2006]; 0.000045 mM for tert-butyl [(1S)-1-[(E)-[[methyl(2-phenylethyl)carbamoyl]hydrazono]methyl]pentyl]carbamate [Adkison 2006]; 0.000048 mM for tert-butyl [(1S)-1-[(E)-[(2,3-dihydro-1H-indol-1-ylcarbonyl)hydrazono]methyl]pentyl]carbamate [Adkison 2006]; 0.000051 mM for tert-butyl [(1S)-1-formylpentyl]carbamate [Adkison 2006]; 0.000058 mM for tert-butyl [(1S)-1-[(E)-[(piperidin-1-ylcarbonyl)hydrazono]methyl]pentyl]carbamate [Adkison 2006]; 0.000059 mM for tert-butyl [(1S)-1-[(E)-[(3,4-dihydroquinolin-1(2H)-ylcarbonyl)hydrazono]methyl]pentyl]carbamate [Adkison 2006]; 0.000072 mM for tert-butyl [(1S)-1-[(E)-[(dimethylcarbamoyl)hydrazono]methyl]pentyl]carbamate [Adkison 2006]; 0.000072 mM for tert-butyl [(1S)-1-[(E)-[(dimethylsulfamoyl)hydrazono]methyl]pentyl]carbamate (IC50: 0.00022 mM (after addition of the semicarbazide in 15fold excess at pH 5.5) 0.0019 mM (after addition of the semicarbazide in 15fold excess at pH 7.0)) [Adkison 2006]; 0.000093 mM for tert-butyl [(1S)-1-[(E)-[(3,4-dihydroisoquinolin-2(1H)-ylcarbonyl)hydrazono]methyl]pentyl]carbamate [Adkison 2006]; 0.00013 mM for 1-methylethyl (2E)-2-[(2S)-2-[(tert-butoxycarbonyl)amino]hexylidene]hydrazinecarboxylate [Adkison 2006]; 0.00016 mM for tert-butyl [(1S)-1-[(E)-[(tert-butylcarbamoyl)hydrazono]methyl]pentyl]carbamate [Adkison 2006]; 0.00017 mM for tert-butyl [(1S)-1-[(E)-[[(1-methylethyl)carbamothioyl]hydrazono]methyl]pentyl]carbamate [Adkison 2006]; 0.00017 mM for tert-butyl [(1S)-1-[(E)-[[(1-methylethyl)carbamoyl]hydrazono]methyl]pentyl]carbamate [Adkison 2006]; 0.00018 mM for methyl [[(2E)-2-[(2S)-2-[(tert-butoxycarbonyl)amino]hexylidene]hydrazino]carbonyl]carbamate [Adkison 2006]; 0.0002 mM for tert-butyl [(1S)-1-[(E)-[(3-methylbutanoyl)hydrazono]methyl]pentyl]carbamate (IC50: 0.00016 mM (after addition of the semicarbazide in 15fold excess at pH 5.5) 0.011 mM (after addition of the semicarbazide in 15fold excess at pH 7.0)) [Adkison 2006]
IC50 in Homo sapiens: 0.00022 mM for tert-butyl [(1S)-1-[(E)-[(phenylcarbonyl)hydrazono]methyl]pentyl]carbamate [Adkison 2006]; 0.00026 mM for tert-butyl [(1S)-1-[(E)-[[(2-phenylethyl)carbamoyl]hydrazono]methyl]pentyl]carbamate [Adkison 2006]; 0.00028 mM for tert-butyl [(1S)-1-[(E)-[(methylcarbamoyl)hydrazono]methyl]pentyl]carbamate [Adkison 2006]; 0.00035 mM for tert-butyl [(1S)-1-[(E)-(carbamoylhydrazono)methyl]pentyl]carbamate [Adkison 2006]; 0.0004 mM for tert-butyl [(1S)-1-[(E)-[(phenylcarbamoyl)hydrazono]methyl]pentyl]carbamate [Adkison 2006]; 0.00041 mM for tert-butyl [(1S)-1-[(E)-[(benzylcarbamoyl)hydrazono]methyl]pentyl]carbamate [Adkison 2006]; 0.00047 mM for ethyl N-[[(2E)-2-[(2S)-2-[(tert-butoxycarbonyl)amino]hexylidene]hydrazino]carbonyl]-b-alaninate [Adkison 2006]; 0.00047 mM for tert-butyl [(1S)-1-[(E)-(4,5-dihydro-1,3-thiazol-2-ylhydrazono)methyl]pentyl]carbamate [Adkison 2006]; 0.00049 mM for tert-butyl [(1S)-1-[(E)-[(ethylcarbamoyl)hydrazono]methyl]pentyl]carbamate (IC50: 0.0009 mM (after addition of the semicarbazide in 15fold excess at pH 5.5) above 0.013 mM (after addition of the semicarbazide in 15fold excess at pH 7.0)) [Adkison 2006]; 0.00052 mM for ethyl N-[[(2E)-2-[(2S)-2-[(tert-butoxycarbonyl)amino]hexylidene]hydrazino]carbonyl]glycinate [Adkison 2006]; 0.00052 mM for tert-butyl [(1S)-1-[(E)-[methyl[methyl(2-phenylethyl)carbamoyl]hydrazono]methyl]pentyl]carbamate [Adkison 2006]; 0.00083 mM for S-(1-methylethyl) (2E)-2-[(2S)-2-[(tert-butoxycarbonyl)amino]hexylidene]hydrazinecarbothioate [Adkison 2006]; 0.0011 mM for tert-butyl [(1S)-1-[(E)-[[(morpholin-4-ylcarbonyl)oxy]imino]methyl]pentyl]carbamate [Adkison 2006]; 0.011 mM for tert-butyl [(1S)-1-[(E)-[methyl[(2-phenylethyl)carbamoyl]hydrazono]methyl]pentyl]carbamate [Adkison 2006]; 0.033 mM for tert-butyl [(1S)-1-[(E)-(carbamimidoylhydrazono)methyl]pentyl]carbamate [Adkison 2006]; 0.000000072 mM for (1S)-2,2-dimethyl-1-([3-[4-(trifluoromethyl)phenyl]-1H-pyrazol-1-yl]methyl)propyl [(1S)-1-[oxo(1H-pyrazol-5-ylamino)acetyl]pentyl]carbamate [Barrett 2007]; 0.0000004 mM for (1S)-2,2-dimethyl-1-([3-[4-(trifluoromethyl)phenyl]-1H-pyrazol-1-yl]methyl)propyl [(1S)-1-[[(pyridin-2-ylsulfonyl)amino]acetyl]pentyl]carbamate [Barrett 2007]; 0.0000014 mM for (1S)-1-[(5,6-dichloro-1H-benzimidazol-1-yl)methyl]-2,2-dimethylpropyl [(1S)-1-methyl-2-oxo-3-[(pyridin-2-ylsulfonyl)amino]propyl]carbamate [Barrett 2007]; 0.0000021 mM for (1S)-2,2-dimethyl-1-([3-[4-(trifluoromethyl)phenyl]-1H-pyrazol-1-yl]methyl)propyl [(1S)-1-([[(6-fluoropyridin-2-yl)carbonyl]amino]acetyl)pentyl]carbamate [Barrett 2007]
IC50 in Homo sapiens: 0.0000032 mM for (1S)-1-[(5,6-dichloro-1H-benzimidazol-1-yl)methyl]-2,2-dimethylpropyl [(1S)-1-[[(pyridin-2-ylsulfonyl)amino]acetyl]pentyl]carbamate [Barrett 2007]; 0.0000038 mM for (1S)-2,2-dimethyl-1-[(3-pyridin-4-yl-1H-pyrazol-1-yl)methyl]propyl [(1S)-1-[[(pyridin-2-ylsulfonyl)amino]acetyl]pentyl]carbamate [Barrett 2007]; 0.0000055 mM for (1S)-2,2-dimethyl-1-[(3-pyridin-3-yl-1H-pyrazol-1-yl)methyl]propyl [(1S)-1-[[(pyridin-2-ylsulfonyl)amino]acetyl]pentyl]carbamate [Barrett 2007]; 0.0000064 mM for (1S)-2,2-dimethyl-1-([4-[4-(trifluoromethyl)phenyl]-1H-imidazol-1-yl]methyl)propyl [(1S)-1-[[(pyridin-2-ylsulfonyl)amino]acetyl]pentyl]carbamate [Barrett 2007]; 0.0000075 mM for N-[(1S)-3-methyl-1-([(1S)-1-methyl-2-oxo-3-[(pyridin-2-ylsulfonyl)amino]propyl]carbamoyl)butyl]-1-benzofuran-2-carboxamide [Barrett 2007]; 0.0000076 mM for (1S)-2,2-dimethyl-1-([4-[4-(trifluoromethyl)phenyl]-1H-pyrazol-1-yl]methyl)propyl [(1S)-1-[[(pyridin-2-ylsulfonyl)amino]acetyl]pentyl]carbamate [Barrett 2007]; 0.000018 mM for (1S)-2,2-dimethyl-1-([3-[4-(trifluoromethyl)phenyl]-1H-pyrazol-1-yl]methyl)propyl [(1S)-1-methyl-2-oxo-3-[(pyridin-2-ylsulfonyl)amino]propyl]carbamate [Barrett 2007]; 0.000032 mM for (1S)-2,2-dimethyl-1-[[3-(trifluoromethyl)-1H-pyrazol-1-yl]methyl]propyl [(1S)-1-[[(pyridin-2-ylsulfonyl)amino]acetyl]pentyl]carbamate [Barrett 2007]; 0.000065 mM for (1S)-2,2-dimethyl-1-([3-[4-(trifluoromethyl)phenyl]-1H-pyrazol-1-yl]methyl)propyl [2-oxo-3-[(pyridin-2-ylsulfonyl)amino]propyl]carbamate [Barrett 2007]; 0.00025 mM for (1S)-2,2-dimethyl-1-([3-[4-(trifluoromethyl)phenyl]-1H-pyrazol-1-yl]methyl)propyl [(1S)-1-[[(morpholin-4-ylcarbonyl)amino]acetyl]pentyl]carbamate (value above 0.000250 mM) [Barrett 2007]; 0.0003 mM for (1S)-2,2-dimethyl-1-[[3-(trifluoromethyl)-1H-pyrazol-1-yl]methyl]propyl [(1S)-1-methyl-2-oxo-3-[(pyridin-2-ylsulfonyl)amino]propyl]carbamate [Barrett 2007]; 0.0000001 mM for (1R,2R)-N-(cyanomethyl)-5,5-difluoro-2-[2-methyl-4-[4-(methylsulfanyl)phenyl]-1,3-thiazol-5-yl]cyclohexanecarboxamide [Robichaud 2007]; 0.0000003 mM for (1R,2R)-N-(cyanomethyl)-5,5-difluoro-2-[4'-(methylsulfanyl)biphenyl-2-yl]cyclohexanecarboxamide [Robichaud 2007]; 0.0000004 mM for (1R,2R)-N-(cyanomethyl)-5,5-difluoro-2-[1-methyl-4-[4-(methylsulfanyl)phenyl]-1H-pyrazol-3-yl]cyclohexanecarboxamide [Robichaud 2007]; 0.0000005 mM for (1R)-N-(cyanomethyl)-5,5-difluoro-2-[4'-(methylsulfanyl)biphenyl-2-yl]cyclohexanecarboxamide [Robichaud 2007]; 0.000001 mM for (1R,2R)-N-(cyanomethyl)-5,5-difluoro-2-[2-[4-(methylsulfanyl)phenyl]pyridin-3-yl]cyclohexanecarboxamide [Robichaud 2007]
IC50 in Homo sapiens: 0.000001 mM for (1R,2R)-N-(cyanomethyl)-5,5-difluoro-2-[3-[4-(methylsulfanyl)phenyl]pyridin-4-yl]cyclohexanecarboxamide [Robichaud 2007]; 0.000002 mM for (1R,2R)-N-(cyanomethyl)-2-(4-[4-[(difluoromethyl)sulfanyl]phenyl]pyridin-3-yl)-5,5-difluorocyclohexanecarboxamide [Robichaud 2007]; 0.000004 mM for (1R,2R)-N-(cyanomethyl)-5,5-difluoro-2-[5-[4-(methylsulfanyl)phenyl]-2-oxo-1,2-dihydropyridin-4-yl]cyclohexanecarboxamide [Robichaud 2007]; 0.000005 mM for (1R,2R)-N-(cyanomethyl)-5,5-difluoro-2-[3-[4-(methylsulfanyl)phenyl]-1-oxidopyridin-4-yl]cyclohexanecarboxamide [Robichaud 2007]; 0.000008 mM for (1R,2R)-N-(cyanomethyl)-5,5-difluoro-2-[3-[4-(methylsulfanyl)phenyl]-2-oxo-1,2-dihydropyridin-4-yl]cyclohexanecarboxamide [Robichaud 2007]; 0.000009 mM for (1R,2R)-2-[1-benzyl-5-[4-(methylsulfanyl)phenyl]-1H-1,2,3-triazol-4-yl]-N-(cyanomethyl)-5,5-difluorocyclohexanecarboxamide [Robichaud 2007]; 0.0000002 mM for N-(cyanomethyl)-N2-[(1S)-2,2,2-trifluoro-1-[4'-(methylsulfonyl)biphenyl-4-yl]ethyl]-L-leucinamide [Leger 2007]; 0.0000002 mM for N-[(1S)-1-cyano-3-(methylsulfanyl)propyl]-N2-[(1S)-2,2,2-trifluoro-1-[4'-(methylsulfonyl)biphenyl-4-yl]ethyl]-L-leucinamide [Leger 2007]; 0.0000006 mM for N-[(1S)-1-cyano-2-phenylethyl]-N2-[(1S)-2,2,2-trifluoro-1-[4'-(methylsulfonyl)biphenyl-4-yl]ethyl]-L-leucinamide [Leger 2007]; 0.0000009 mM for N-[(1S)-1-cyanoethyl]-N2-[(1S)-2,2,2-trifluoro-1-[4'-(methylsulfonyl)biphenyl-4-yl]ethyl]-L-leucinamide [Leger 2007]; 0.00001 mM for N-[(1S)-2,2,2-trifluoro-1-[4'-(methylsulfonyl)biphenyl-4-yl]ethyl]-L-leucyl-L-phenylalaninamide [Leger 2007]; 0.000013 mM for N-[(1S)-2,2,2-trifluoro-1-[4'-(methylsulfonyl)biphenyl-4-yl]ethyl]-L-leucyl-L-methioninamide [Leger 2007]; 0.000027 mM for methyl N-[(1S)-2,2,2-trifluoro-1-[4'-(methylsulfonyl)biphenyl-4-yl]ethyl]-L-leucyl-L-methioninate [Leger 2007]; 0.000041 mM for N-[(1S)-1-[2-(methylsulfanyl)ethyl]-2-oxopropyl]-N2-[(1S)-2,2,2-trifluoro-1-[4'-(methylsulfonyl)biphenyl-4-yl]ethyl]-L-leucinamide [Leger 2007]; 0.000066 mM for N-[(1S)-2,2,2-trifluoro-1-[4'-(methylsulfonyl)biphenyl-4-yl]ethyl]-L-leucyl-S-methyl-L-cysteinamide [Leger 2007]; 0.000067 mM for N-[(1S)-2,2,2-trifluoro-1-[4'-(methylsulfonyl)biphenyl-4-yl]ethyl]-L-leucyl-N-methyl-L-methioninamide [Leger 2007]; 0.000087 mM for N-[(1S)-2,2,2-trifluoro-1-[4'-(methylsulfonyl)biphenyl-4-yl]ethyl]-L-leucyl-N-benzyl-L-methioninamide [Leger 2007]; 0.000109 mM for N-[(1S)-2,2,2-trifluoro-1-[4'-(methylsulfonyl)biphenyl-4-yl]ethyl]-L-leucyl-3-(methylsulfonyl)-L-alaninamide [Leger 2007]
IC50 in Homo sapiens: 0.00012 mM for N-[(1S)-2,2,2-trifluoro-1-[4'-(methylsulfonyl)biphenyl-4-yl]ethyl]-L-leucyl-L-methionine [Leger 2007]; 0.000151 mM for N-[(1S)-1-carbamoyl-3-(methylsulfonyl)propyl]-N2-[(1S)-2,2,2-trifluoro-1-[4'-(methylsulfonyl)biphenyl-4-yl]ethyl]-L-leucinamide [Leger 2007]; 0.000174 mM for N-[(1S)-2,2,2-trifluoro-1-[4'-(methylsulfonyl)biphenyl-4-yl]ethyl]-L-leucyl-L-alaninamide [Leger 2007]; 0.000238 mM for N-[(1S)-2,2,2-trifluoro-1-[4'-(methylsulfonyl)biphenyl-4-yl]ethyl]-L-leucylglycinamide [Leger 2007]; 0.000238 mM for N-[(1S)-2,2,2-trifluoro-1-[4'-(methylsulfonyl)biphenyl-4-yl]ethyl]-L-leucyl-N-(methylsulfonyl)-L-methioninamide [Leger 2007]; 0.000273 mM for N-[(1S)-1-carbamoyl-3-phenylpropyl]-N2-[(1S)-2,2,2-trifluoro-1-[4'-(methylsulfonyl)biphenyl-4-yl]ethyl]-L-leucinamide [Leger 2007]; 0.000277 mM for N-[(1S)-2,2,2-trifluoro-1-[4'-(methylsulfonyl)biphenyl-4-yl]ethyl]-L-leucyl-N-(2,2,2-trifluoroethyl)-L-methioninamide [Leger 2007]; 0.001045 mM for N-[(1S)-2,2,2-trifluoro-1-[4'-(methylsulfonyl)biphenyl-4-yl]ethyl]-L-leucyl-N-dimethyl-L-methioninamide [Leger 2007]; 0.000000003 mM for 2-cyano-4-[(2,2-dimethylpropyl)amino]-N-(2-[4-[2-(1H-imidazol-1-yl)ethoxy]phenyl]ethyl)pyrimidine-5-carboxamide [Altmann 2007]; 0.000000003 mM for 2-cyano-4-[(2,2-dimethylpropyl)amino]-N-(2-[3-[2-(1H-imidazol-1-yl)ethoxy]phenyl]ethyl)pyrimidine-5-carboxamide [Altmann 2007]; 0.000000003 mM for 2-cyano-4-[(2,2-dimethylpropyl)amino]-N-[2-(4-methoxyphenyl)ethyl]pyrimidine-5-carboxamide (value below 0.000000003 mM) [Altmann 2007]; 0.000000003 mM for 2-cyano-4-[(2,2-dimethylpropyl)amino]-N-[2-(3-methoxyphenyl)ethyl]pyrimidine-5-carboxamide (value below 0.000000003 mM) [Altmann 2007]; 0.000000009 mM for 2-cyano-4-(cyclohexylamino)-N-[2-(3-methoxyphenyl)ethyl]pyrimidine-5-carboxamide [Altmann 2007]; 0.00000001 mM for 2-cyano-4-(cyclohexylamino)-N-(2-phenylethyl)pyrimidine-5-carboxamide [Altmann 2007]; 0.000000011 mM for 2-cyano-4-[(2,2-dimethylpropyl)amino]-N-(2-[4-[(4-methylpiperazin-1-yl)methyl]phenyl]ethyl)pyrimidine-5-carboxamide [Altmann 2007]; 0.000000011 mM for 2-cyano-4-[(2,2-dimethylpropyl)amino]-N-[2-[3-(4-methylpiperazin-1-yl)phenyl]ethyl]pyrimidine-5-carboxamide [Altmann 2007]; 0.000000013 mM for 2-cyano-4-[(2,2-dimethylpropyl)amino]-N-(2-[4-[(1-methylpiperidin-4-yl)oxy]phenyl]ethyl)pyrimidine-5-carboxamide [Altmann 2007]; 0.000000022 mM for 2-cyano-4-(cyclohexylamino)-N-[2-(4-methoxyphenyl)ethyl]pyrimidine-5-carboxamide [Altmann 2007]; 0.000000025 mM for 2-cyano-4-[(2,2-dimethylpropyl)amino]-N-[2-[4-(4-methylpiperazin-1-yl)phenyl]ethyl]pyrimidine-5-carboxamide [Altmann 2007]
IC50 in Homo sapiens: 0.000000031 mM for 2-cyano-4-[(2,2-dimethylpropyl)amino]-N-(2-[3-[2-(1H-imidazol-1-yl)ethoxy]-4-methoxyphenyl]ethyl)pyrimidine-5-carboxamide [Altmann 2007]; 0.000000047 mM for 2-cyano-4-(cyclohexylamino)-N-[2-[4-(4-methylpiperazin-1-yl)phenyl]ethyl]pyrimidine-5-carboxamide [Altmann 2007]; 0.0000003 mM for 2-cyano-4-[(2,2-dimethylpropyl)amino]-N-[2-(4-pyrrolidin-1-ylphenyl)ethyl]pyrimidine-5-carboxamide [Altmann 2007]; 0.00000075 mM for 2-cyano-4-(cyclohexylamino)-N-[2-(4-pyrrolidin-1-ylphenyl)ethyl]pyrimidine-5-carboxamide [Altmann 2007]; 0.0000032 mM for 5-[3-(3,4-dihydroisoquinolin-2(1H)-yl)prop-1-yn-1-yl]-4-[(2,2-dimethylpropyl)amino]pyrimidine-2-carbonitrile [Teno 2008a]; 0.0000036 mM for 4-[[4-[3-(1,4'-bipiperidin-1'-yl)prop-1-yn-1-yl]benzyl](2,2-dimethylpropyl)amino]pyrimidine-2-carbonitrile [Teno 2008a]; 0.0000037 mM for 5-(3-[4-[(3-chloropropyl)sulfonyl]piperazin-1-yl]prop-1-yn-1-yl)-4-[(2,2-dimethylpropyl)amino]pyrimidine-2-carbonitrile [Teno 2008a]; 0.0000038 mM for 4-[(2,2-dimethylpropyl)[4-[3-(4-methylpiperazin-1-yl)prop-1-yn-1-yl]benzyl]amino]pyrimidine-2-carbonitrile [Teno 2008a]; 0.0000048 mM for 4-[(2,2-dimethylpropyl)[4-(1H-1,2,4-triazol-1-ylmethyl)benzyl]amino]pyrimidine-2-carbonitrile [Teno 2008a]; 0.0000064 mM for 4-[[4-[3-(4-acetylpiperazin-1-yl)prop-1-yn-1-yl]benzyl](2,2-dimethylpropyl)amino]pyrimidine-2-carbonitrile [Teno 2008a]; 0.0000071 mM for 4-[(2,2-dimethylpropyl)amino]-5-(3-[4-[(4-methoxyphenyl)sulfonyl]piperazin-1-yl]prop-1-yn-1-yl)pyrimidine-2-carbonitrile [Teno 2008a]; 0.0000071 mM for 4-[(2,2-dimethylpropyl)amino]-5-[3-[4-(4-methylpiperazin-1-yl)phenyl]prop-1-yn-1-yl]pyrimidine-2-carbonitrile [Teno 2008a]; 0.0000072 mM for 5-[3-(4,5-dichloro-1H-imidazol-1-yl)prop-1-yn-1-yl]-4-[(2,2-dimethylpropyl)amino]pyrimidine-2-carbonitrile [Teno 2008a]; 0.0000073 mM for 4-[(2,2-dimethylpropyl)[4-(3-piperidin-1-ylprop-1-yn-1-yl)benzyl]amino]pyrimidine-2-carbonitrile [Teno 2008a]; 0.0000086 mM for 4-[(2,2-dimethylpropyl)amino]-5-[3-(pyridin-3-yloxy)prop-1-yn-1-yl]pyrimidine-2-carbonitrile [Teno 2008a]; 0.0000086 mM for 4-[(2,2-dimethylpropyl)[4-[3-(1H-1,2,4-triazol-1-yl)prop-1-yn-1-yl]benzyl]amino]pyrimidine-2-carbonitrile [Teno 2008a]; 0.00001 mM for 5-[3-(1,3-dihydro-2H-isoindol-2-yl)prop-1-yn-1-yl]-4-[(2,2-dimethylpropyl)amino]pyrimidine-2-carbonitrile [Teno 2008a]; 0.000019 mM for 4-[(2,2-dimethylpropyl)(4-iodobenzyl)amino]pyrimidine-2-carbonitrile [Teno 2008a]; 0.000069 mM for 4-[benzyl(2,2-dimethylpropyl)amino]pyrimidine-2-carbonitrile [Teno 2008a]
IC50 in Homo sapiens: for 6-(4-chlorobenzyl)-7-(3-cyclohexylpropyl)-7H-pyrrolo[2,3-d]pyrimidine-2-carbonitrile (KI value is above 1 microM, inhibition profiles are determined by a fluorometric assay with recombinant CAT K employing Z-Phe-Arg-7-amido-4-methylcoumarin as synthetic substrate) [Irie 2008a]; for 6-(4-chlorobenzyl)-7-(2-cycloheptylethyl)-7H-pyrrolo[2,3-d]pyrimidine-2-carbonitrile (KI value is above 1 microM, inhibition profiles are determined by a fluorometric assay with recombinant CAT K employing Z-Phe-Arg-7-amido-4-methylcoumarin as synthetic substrate) [Irie 2008a]; for 6-(4-chlorobenzyl)-7-(2-cyclooctylethyl)-7H-pyrrolo[2,3-d]pyrimidine-2-carbonitrile (KI value is above 1 microM, inhibition profiles are determined by a fluorometric assay with recombinant CAT K employing Z-Phe-Arg-7-amido-4-methylcoumarin as synthetic substrate) [Irie 2008a]; for 6-(4-chlorobenzyl)-7-[2-(3-chlorophenyl)ethyl]-7H-pyrrolo[2,3-d]pyrimidine-2-carbonitrile (KI value is above 1 microM, inhibition profiles are determined by a fluorometric assay with recombinant CAT K employing Z-Phe-Arg-7-amido-4-methylcoumarin as synthetic substrate) [Irie 2008a]; for 6-(4-chlorobenzyl)-7-[2-(4-chlorophenyl)ethyl]-7H-pyrrolo[2,3-d]pyrimidine-2-carbonitrile (KI value is above 1 microM, inhibition profiles are determined by a fluorometric assay with recombinant CAT K employing Z-Phe-Arg-7-amido-4-methylcoumarin as synthetic substrate) [Irie 2008a]; for 7-(2-cyclohexylethyl)-6-(phenoxymethyl)-7H-pyrrolo[2,3-d]pyrimidine-2-carbonitrile (KI value is above 1 microM, inhibition profiles are determined by a fluorometric assay with recombinant CAT K employing Z-Phe-Arg-7-amido-4-methylcoumarin as synthetic substrate) [Irie 2008a]; for 7-(2-cyclohexylethyl)-6-[(phenylamino)methyl]-7H-pyrrolo[2,3-d]pyrimidine-2-carbonitrile (KI value is above 1 microM, inhibition profiles are determined by a fluorometric assay with recombinant CAT K employing Z-Phe-Arg-7-amido-4-methylcoumarin as synthetic substrate) [Irie 2008a]; for 6-[[4-(1-acetylpiperidin-4-yl)phenoxy]methyl]-7-(2-cyclohexylethyl)-7H-pyrrolo[2,3-d]pyrimidine-2-carbonitrile (KI value is above 1 microM, inhibition profiles are determined by a fluorometric assay with recombinant CAT K employing Z-Phe-Arg-7-amido-4-methylcoumarin as synthetic substrate) [Irie 2008a]; for 7-(2-cyclohexylethyl)-6-[[methyl(phenyl)amino]methyl]-7H-pyrrolo[2,3-d]pyrimidine-2-carbonitrile (KI value is above 1 microM, inhibition profiles are determined by a fluorometric assay with recombinant CAT K employing Z-Phe-Arg-7-amido-4-methylcoumarin as synthetic substrate) [Irie 2008a]
IC50 in Homo sapiens: for N-(4-[[2-cyano-7-(2-cyclohexylethyl)-7H-pyrrolo[2,3-d]pyrimidin-6-yl]methoxy]phenyl)acetamide (KI value is above 1 microM, inhibition profiles are determined by a fluorometric assay with recombinant CAT K employing Z-Phe-Arg-7-amido-4-methylcoumarin as synthetic substrate) [Irie 2008a]; for 6-(4-chlorobenzyl)-7-(2-piperidin-1-ylethyl)-7H-pyrrolo[2,3-d]pyrimidine-2-carbonitrile (KI value is above 1 microM, inhibition profiles are determined by a fluorometric assay with recombinant CAT K employing Z-Phe-Arg-7-amido-4-methylcoumarin as synthetic substrate) [Irie 2008a]; for 6-[[4-(1-acetyl-1,2,3,6-tetrahydropyridin-4-yl)phenoxy]methyl]-7-(2-cyclohexylethyl)-7H-pyrrolo[2,3-d]pyrimidine-2-carbonitrile (KI value is above 1 microM, inhibition profiles are determined by a fluorometric assay with recombinant CAT K employing Z-Phe-Arg-7-amido-4-methylcoumarin as synthetic substrate) [Irie 2008a]; for 6-[[4-(4-acetylpiperazin-1-yl)phenoxy]methyl]-7-(2-cyclohexylethyl)-7H-pyrrolo[2,3-d]pyrimidine-2-carbonitrile (KI value is above 1.5 microM, inhibition profiles are determined by a fluorometric assay with recombinant CAT K employing Z-Phe-Arg-7-amido-4-methylcoumarin as synthetic substrate) [Irie 2008a]; for N-(4-[[2-cyano-7-(2-cyclohexylethyl)-7H-pyrrolo[2,3-d]pyrimidin-6-yl]methoxy]phenyl)propanamide (KI value is above 1.5 microM, inhibition profiles are determined by a fluorometric assay with recombinant CAT K employing Z-Phe-Arg-7-amido-4-methylcoumarin as synthetic substrate) [Irie 2008a]; for 4-[[2-cyano-7-(2-cyclohexylethyl)-7H-pyrrolo[2,3-d]pyrimidin-6-yl]methoxy]benzoic acid (KI value is above 2 microM, inhibition profiles are determined by a fluorometric assay with recombinant CAT K employing Z-Phe-Arg-7-amido-4-methylcoumarin as synthetic substrate) [Irie 2008a]; for (3-[[2-cyano-7-(2-cyclohexylethyl)-7H-pyrrolo[2,3-d]pyrimidin-6-yl]methoxy]phenyl)acetic acid (KI value is above 5 microM, inhibition profiles are determined by a fluorometric assay with recombinant CAT K employing Z-Phe-Arg-7-amido-4-methylcoumarin as synthetic substrate) [Irie 2008a]; for 6-(4-chlorobenzyl)-7-(2,2-dimethylpropyl)-7H-pyrrolo[2,3-d]pyrimidine-2-carbonitrile (KI value is below 1 nM, inhibition profiles are determined by a fluorometric assay with recombinant CAT K employing Z-Phe-Arg-7-amido-4-methylcoumarin as synthetic substrate) [Irie 2008a]; for 6-(4-chlorobenzyl)-7-(3,3-dimethylbutyl)-7H-pyrrolo[2,3-d]pyrimidine-2-carbonitrile (KI value is below 1 nM, inhibition profiles are determined by a fluorometric assay with recombinant CAT K employing Z-Phe-Arg-7-amido-4-methylcoumarin as synthetic substrate) [Irie 2008a]
IC50 in Homo sapiens: 0.000006 mM for 6-(4-chlorobenzyl)-7-(cyclohexylmethyl)-7H-pyrrolo[2,3-d]pyrimidine-2-carbonitrile (inhibition profiles are determined by a fluorometric assay with recombinant CAT K employing Z-Phe-Arg-7-amido-4-methylcoumarin as synthetic substrate) [Irie 2008a]; 0.000017 mM for 6-(4-chlorobenzyl)-7-(2-cyclopentylethyl)-7H-pyrrolo[2,3-d]pyrimidine-2-carbonitrile (inhibition profiles are determined by a fluorometric assay with recombinant CAT K employing Z-Phe-Arg-7-amido-4-methylcoumarin as synthetic substrate) [Irie 2008a]; 0.0001 mM for 6-(4-chlorobenzyl)-7-(4,4-dimethylpentyl)-7H-pyrrolo[2,3-d]pyrimidine-2-carbonitrile (inhibition profiles are determined by a fluorometric assay with recombinant CAT K employing Z-Phe-Arg-7-amido-4-methylcoumarin as synthetic substrate) [Irie 2008a]; 0.00011 mM for 6-(4-chlorobenzyl)-7-(2-phenylethyl)-7H-pyrrolo[2,3-d]pyrimidine-2-carbonitrile (inhibition profiles are determined by a fluorometric assay with recombinant CAT K employing Z-Phe-Arg-7-amido-4-methylcoumarin as synthetic substrate) [Irie 2008a]; 0.00025 mM for 7-(2-cyclohexylethyl)-6-[(pyridin-2-yloxy)methyl]-7H-pyrrolo[2,3-d]pyrimidine-2-carbonitrile (inhibition profiles are determined by a fluorometric assay with recombinant CAT K employing Z-Phe-Arg-7-amido-4-methylcoumarin as synthetic substrate) [Irie 2008a]; 0.00028 mM for 7-(2-cyclohexylethyl)-6-(4-methoxybenzyl)-7H-pyrrolo[2,3-d]pyrimidine-2-carbonitrile (inhibition profiles are determined by a fluorometric assay with recombinant CAT K employing Z-Phe-Arg-7-amido-4-methylcoumarin as synthetic substrate) [Irie 2008a]; 0.00028 mM for 4-[[2-cyano-7-(2-cyclohexylethyl)-7H-pyrrolo[2,3-d]pyrimidin-6-yl]methoxy]benzamide (inhibition profiles are determined by a fluorometric assay with recombinant CAT K employing Z-Phe-Arg-7-amido-4-methylcoumarin as synthetic substrate) [Irie 2008a]; 0.00039 mM for 3-[[2-cyano-7-(2-cyclohexylethyl)-7H-pyrrolo[2,3-d]pyrimidin-6-yl]methoxy]benzamide (inhibition profiles are determined by a fluorometric assay with recombinant CAT K employing Z-Phe-Arg-7-amido-4-methylcoumarin as synthetic substrate) [Irie 2008a]; 0.00048 mM for 7-(2-cyclohexylethyl)-6-[(pyridin-2-ylsulfanyl)methyl]-7H-pyrrolo[2,3-d]pyrimidine-2-carbonitrile (inhibition profiles are determined by a fluorometric assay with recombinant CAT K employing Z-Phe-Arg-7-amido-4-methylcoumarin as synthetic substrate) [Irie 2008a]; 0.0022 mM for 6-(4-chlorobenzyl)-7-(2-cyclohexylethyl)-7H-pyrrolo[2,3-d]pyrimidine-2-carbonitrile (inhibition profiles are determined by a fluorometric assay with recombinant CAT K employing Z-Phe-Arg-7-amido-4-methylcoumarin as synthetic substrate) [Irie 2008a]

References:
[Tavares 2004] Tavares, F.X.; Boncek, V.; Deaton, D.N.; Hassell, A.M.; Long, S.T.; Miller, A.B.; Payne, A.A.; Miller, L.R.; Shewchuk, L.M.; Wells-Knecht, K.; Willard, D.H., Jr.; Wright, L.L.; Zhou, H.Q. Design of potent, selective, and orally bioavailable inhibitors of cysteine protease cathepsin k (2004), J. Med. Chem., 47, 588-599.
[Altmann 2006] Altmann, E.; Aichholz, R.; Betschart, C.; Buhl, T.; Green, J.; Lattmann, R.; Missbach, M. Dipeptide nitrile inhibitors of cathepsin K (2006), Bioorg. Med. Chem. Lett., 16, 2549-2554.
[Shinozuka 2006] Shinozuka, T.; Shimada, K.; Matsui, S.; Yamane, T.; Ama, M.; Fukuda, T.; Taki, M.; Naito, S. 4-Aminophenoxyacetic acids as a novel class of reversible cathepsin K inhibitors (2006), Bioorg. Med. Chem. Lett., 16, 1502-1505.
[Palmer 2006] Palmer, J.T.; Hirschbein, B.L.; Cheung, H.; McCarter, J.; Janc, J.W.; Yu, Z.W.; Wesolowski, G. Keto-1,3,4-oxadiazoles as cathepsin K inhibitors (2006), Bioorg. Med. Chem. Lett., 16, 2909-2914.
[Setti 2006] Setti, E.L.; Venkatraman, S.; Palmer, J.T.; Xie, X.; Cheung, H.; Yu, W.; Wesolowski, G.; Robichaud, J. Design and synthesis of tetracyclic nonpeptidic biaryl nitrile inhibitors of cathepsin K (2006), Bioorg. Med. Chem. Lett., 16, 4296-4299.
[Adkison 2006] Adkison, K.K.; Barrett, D.G.; Deaton, D.N.; Gampe, R.T.; Hassell, A.M.; Long, S.T.; McFadyen, R.B.; Miller, A.B.; Miller, L.R.; Payne, J.A.; Shewchuk, L.M.; Wells-Knecht, K.J.; Willard, D.H.; Wright, L.L. Semicarbazone-based inhibitors of cathepsin K, are they prodrugs for aldehyde inhibitors? (2006), Bioorg. Med. Chem. Lett., 16, 978-983.
[Barrett 2007] Barrett, D.G.; Catalano, J.G.; Deaton, D.N.; Long, S.T.; McFadyen, R.B.; Miller, A.B.; Miller, L.R.; Samano, V.; Tavares, F.X.; Wells-Knecht, K.J.; Wright, L.L.; Zhou, H.Q. Acyclic, orally bioavailable ketone-based cathepsin K inhibitors (2007), Bioorg. Med. Chem. Lett., 17, 22-27.
[Robichaud 2007] Robichaud, J.; Bayly, C.I.; Black, W.C.; Desmarais, S.; Leger, S.; Masse, F.; McKay, D.J.; Oballa, R.M.; Paquet, J.; Percival, M.D.; Truchon, J.F.; Wesolowski, G.; Crane, S.N. Beta-substituted cyclohexanecarboxamide cathepsin K inhibitors: modification of the 1,2-disubstituted aromatic core (2007), Bioorg. Med. Chem. Lett., 17, 3146-3151.
[Leger 2007] Leger, S.; Bayly, C.I.; Black, W.C.; Desmarais, S.; Falgueyret, J.P.; Masse, F.; Percival, M.D.; Truchon, J.F. Primary amides as selective inhibitors of cathepsin K (2007), Bioorg. Med. Chem. Lett., 17, 4328-4332.
[Altmann 2007] Altmann, E.; Aichholz, R.; Betschart, C.; Buhl, T.; Green, J.; Irie, O.; Teno, N.; Lattmann, R.; Tintelnot-Blomley, M.; Missbach, M. 2-Cyano-pyrimidines: a new chemotype for inhibitors of the cysteine protease cathepsin K (2007), J. Med. Chem., 50, 591-594.
[Teno 2008a] Teno, N.; Irie, O.; Miyake, T.; Gohda, K.; Horiuchi, M.; Tada, S.; Nonomura, K.; Kometani, M.; Iwasaki, G.; Betschart, C. New chemotypes for cathepsin K inhibitors (2008), Bioorg. Med. Chem. Lett., 18, 2599-2603.
[Irie 2008a] Irie, O.; Ehara, T.; Iwasaki, A.; Yokokawa, F.; Sakaki, J.; Hirao, H.; Kanazawa, T.; Teno, N.; Horiuchi, M.; Umemura, I.; Gunji, H.; Masuya, K.; Hitomi, Y.; Iwasaki, G.; Nonomura, K.; Tanabe, K.; Fukaya, H.; Kosaka, T.; Snell, C.R.; Hallett, A. Discovery of selective and nonpeptidic cathepsin S inhibitors (2008), Bioorg. Med. Chem. Lett., 18, 3959-3962.